Pathway figure: WDR92 in the axonemal dynein assembly pathway
Paper: WDR92 is required for axonemal dynein heavy chain stability in cytoplasm. Ramila S. Patel-King, et al. Mol Biol Cell. 2019 Jul 15;30(15):1834-1845. PMC6727741, FIGURE 8:
Candidate Homo sapiens genes, from OCR of the figure and alias matching: RPAP3, RUVBL1, STIP1, RUVBL2, DNAAF2, SPAG1, PIH1D1, PIH1D2, COIL

Caption: The role of WDR92 in the axonemal dynein assembly pathway. (a) Diagram illustrating the central role that WDR92 may play in coordinating association of R2TP (and variant) complexes with the prefoldins and the CCT chaperonin. WDR92 interacts directly with both prefoldins and the RPAP3_C domains present in RPAP3 and SPAG1. These in turn scaffold interactions with the RuvBL1/2 AAA+ ATPases, and PIH proteins that mediate recruitment of HSP70 and HSP90. As eukaryotes (such as yeast, higher plants, and nematodes) missing axonemal dyneins also lack WDR92, how prefoldins and chaperonins associate with R2TP in these organisms remains unclear. Furthermore, although clearly essential for axonemal dynein HC formation, why cytoplasmic and IFT dynein HCs, which have similar folding requirements, are unaffected remains unexplored. (b) Model illustrating the synthesis of dynein HCs. Each spliced HC mRNA is ∼15 kb, which equates to an unfolded linear molecule of ∼5 μm; at an incorporation rate of 5 residues/s, a ribosome would take ∼13–15 min to track along an mRNA of this length. Simultaneous association of numerous ribosomes would lead to a group of partially synthesized dynein HCs associated with a complex array of cytoplasmic assembly and stabilization factors. Given the circular arrangement of AAA domains within the dynein motor unit, an HC can be fully stabilized only once the terminal AAA unit has been synthesized. However, binding sites for individual dynein components such as LC1 (DNAL1), which associates near the ATP-dependent microtubule-binding domain, or the IC/LC complex, which interacts with the N-terminal region, may become available and occupied before completion of HC synthesis.
